Organism: Pseudomonas fluorescens (strain SBW25)

Sub-pathway: 5-amino-6-(D-ribitylamino)uracil from GTP
Step 1 of 4: GTP cyclohydrolase-2, gene ribA (PFLU_5466), UniProt C3K2R5, EC 3.5.4.25
  GTP + 4 H2O = 2,5-diamino-6-hydroxy-4-(5-phosphoribosylamino)-pyrimidine + formate + 2 phosphate + 3 H(+) [RHEA:23704]
  Cofactors: Zn(2+)
  Evidence for the pathway: by sequence model

Pathway: riboflavin biosynthesis (cofactor biosynthesis) in Pseudomonas fluorescens (strain SBW25).
